MEFV (MEFV innate immunity regulator, pyrin)
Homo sapiens, OmniPath curated transcription factor targets

Targets, with the resources that list them (3):
- DES (desmin): ORegAnno; PMID 15933209
- MYOG (myogenin): ORegAnno; PMID 15933209
- TNNI1 (troponin I1, slow skeletal type): ORegAnno; PMID 15933209
